1-Methyl-3-isobutylxanthine (part 30 of 34)
Homo sapiens, Comparative Toxicogenomics Database, MeSH D015056

- [INS protein co-treated with Dexamethasone co-treated with 1-Methyl-3-isobutylxanthine co-treated with Indomethacin co-treated with bisphenol S] results in increased expression of NDUFB2 mRNA (PMID 28628672)
- [INS protein co-treated with Dexamethasone co-treated with 1-Methyl-3-isobutylxanthine co-treated with Indomethacin co-treated with bisphenol S] results in increased expression of NEU1 mRNA (PMID 28628672)
- [INS protein co-treated with Dexamethasone co-treated with 1-Methyl-3-isobutylxanthine co-treated with Indomethacin co-treated with bisphenol S] results in increased expression of NHLRC3 mRNA (PMID 28628672)
- [INS protein co-treated with Dexamethasone co-treated with 1-Methyl-3-isobutylxanthine co-treated with Indomethacin co-treated with bisphenol S] results in increased expression of NIBAN1 mRNA (PMID 28628672)
- [INS protein co-treated with Dexamethasone co-treated with 1-Methyl-3-isobutylxanthine co-treated with Indomethacin co-treated with bisphenol S] results in increased expression of NIN mRNA (PMID 28628672)
- [INS protein co-treated with Dexamethasone co-treated with 1-Methyl-3-isobutylxanthine co-treated with Indomethacin co-treated with bisphenol S] results in increased expression of NPEPPS mRNA (PMID 28628672)
- [INS protein co-treated with Dexamethasone co-treated with 1-Methyl-3-isobutylxanthine co-treated with Indomethacin co-treated with bisphenol S] results in increased expression of NSMCE1 mRNA (PMID 28628672)
- [INS protein co-treated with Dexamethasone co-treated with 1-Methyl-3-isobutylxanthine co-treated with Indomethacin co-treated with bisphenol S] results in increased expression of NUDT14 mRNA (PMID 28628672)
- [INS protein co-treated with Dexamethasone co-treated with 1-Methyl-3-isobutylxanthine co-treated with Indomethacin co-treated with bisphenol S] results in increased expression of NUDT1 mRNA (PMID 28628672)
- [INS protein co-treated with Dexamethasone co-treated with 1-Methyl-3-isobutylxanthine co-treated with Indomethacin co-treated with bisphenol S] results in increased expression of NUDT4 mRNA (PMID 28628672)
- [INS protein co-treated with Dexamethasone co-treated with 1-Methyl-3-isobutylxanthine co-treated with Indomethacin co-treated with bisphenol S] results in increased expression of NUP155 mRNA (PMID 28628672)
- [INS protein co-treated with Dexamethasone co-treated with 1-Methyl-3-isobutylxanthine co-treated with Indomethacin co-treated with bisphenol S] results in increased expression of NUP37 mRNA (PMID 28628672)
- [INS protein co-treated with Dexamethasone co-treated with 1-Methyl-3-isobutylxanthine co-treated with Indomethacin co-treated with bisphenol S] results in increased expression of OR7E13P mRNA (PMID 28628672)
- [INS protein co-treated with Dexamethasone co-treated with 1-Methyl-3-isobutylxanthine co-treated with Indomethacin co-treated with bisphenol S] results in increased expression of OSBPL8 mRNA (PMID 28628672)
- [INS protein co-treated with Dexamethasone co-treated with 1-Methyl-3-isobutylxanthine co-treated with Indomethacin co-treated with bisphenol S] results in increased expression of PATL1 mRNA (PMID 28628672)
- [INS protein co-treated with Dexamethasone co-treated with 1-Methyl-3-isobutylxanthine co-treated with Indomethacin co-treated with bisphenol S] results in increased expression of PBX3 mRNA (PMID 28628672)
- [INS protein co-treated with Dexamethasone co-treated with 1-Methyl-3-isobutylxanthine co-treated with Indomethacin co-treated with bisphenol S] results in increased expression of PCDHA11 mRNA (PMID 28628672)
- [INS protein co-treated with Dexamethasone co-treated with 1-Methyl-3-isobutylxanthine co-treated with Indomethacin co-treated with bisphenol S] results in increased expression of PDGFA mRNA (PMID 28628672)
- [INS protein co-treated with Dexamethasone co-treated with 1-Methyl-3-isobutylxanthine co-treated with Indomethacin co-treated with bisphenol S] results in increased expression of PDIA4 mRNA (PMID 28628672)
- [INS protein co-treated with Dexamethasone co-treated with 1-Methyl-3-isobutylxanthine co-treated with Indomethacin co-treated with bisphenol S] results in increased expression of PDLIM1 mRNA (PMID 28628672)
- [INS protein co-treated with Dexamethasone co-treated with 1-Methyl-3-isobutylxanthine co-treated with Indomethacin co-treated with bisphenol S] results in increased expression of PDPN mRNA (PMID 28628672)
- [INS protein co-treated with Dexamethasone co-treated with 1-Methyl-3-isobutylxanthine co-treated with Indomethacin co-treated with bisphenol S] results in increased expression of PER2 mRNA (PMID 28628672)
- [INS protein co-treated with Dexamethasone co-treated with 1-Methyl-3-isobutylxanthine co-treated with Indomethacin co-treated with bisphenol S] results in increased expression of PFDN4 mRNA (PMID 28628672)
- [INS protein co-treated with Dexamethasone co-treated with 1-Methyl-3-isobutylxanthine co-treated with Indomethacin co-treated with bisphenol S] results in increased expression of PGGT1B mRNA (PMID 28628672)
- [INS protein co-treated with Dexamethasone co-treated with 1-Methyl-3-isobutylxanthine co-treated with Indomethacin co-treated with bisphenol S] results in increased expression of PHF5A mRNA (PMID 28628672)
- [INS protein co-treated with Dexamethasone co-treated with 1-Methyl-3-isobutylxanthine co-treated with Indomethacin co-treated with bisphenol S] results in increased expression of PIK3C3 mRNA (PMID 28628672)
- [INS protein co-treated with Dexamethasone co-treated with 1-Methyl-3-isobutylxanthine co-treated with Indomethacin co-treated with bisphenol S] results in increased expression of PLBD2 mRNA (PMID 28628672)
- [INS protein co-treated with Dexamethasone co-treated with 1-Methyl-3-isobutylxanthine co-treated with Indomethacin co-treated with bisphenol S] results in increased expression of PLEK2 mRNA (PMID 28628672)
- [INS protein co-treated with Dexamethasone co-treated with 1-Methyl-3-isobutylxanthine co-treated with Indomethacin co-treated with bisphenol S] results in increased expression of PLEKHF1 mRNA (PMID 28628672)
- [INS protein co-treated with Dexamethasone co-treated with 1-Methyl-3-isobutylxanthine co-treated with Indomethacin co-treated with bisphenol S] results in increased expression of PLIN2 mRNA (PMID 28628672)
- [INS protein co-treated with Dexamethasone co-treated with 1-Methyl-3-isobutylxanthine co-treated with Indomethacin co-treated with bisphenol S] results in increased expression of PLPP6 mRNA (PMID 28628672)
- [INS protein co-treated with Dexamethasone co-treated with 1-Methyl-3-isobutylxanthine co-treated with Indomethacin co-treated with bisphenol S] results in increased expression of PLTP mRNA (PMID 28628672)
- [INS protein co-treated with Dexamethasone co-treated with 1-Methyl-3-isobutylxanthine co-treated with Indomethacin co-treated with bisphenol S] results in increased expression of PMEL mRNA (PMID 28628672)
- [INS protein co-treated with Dexamethasone co-treated with 1-Methyl-3-isobutylxanthine co-treated with Indomethacin co-treated with bisphenol S] results in increased expression of POLR2J2 mRNA (PMID 28628672)
- [INS protein co-treated with Dexamethasone co-treated with 1-Methyl-3-isobutylxanthine co-treated with Indomethacin co-treated with bisphenol S] results in increased expression of PPIC mRNA (PMID 28628672)
- [INS protein co-treated with Dexamethasone co-treated with 1-Methyl-3-isobutylxanthine co-treated with Indomethacin co-treated with bisphenol S] results in increased expression of PPP1R3B mRNA (PMID 28628672)
- [INS protein co-treated with Dexamethasone co-treated with 1-Methyl-3-isobutylxanthine co-treated with Indomethacin co-treated with bisphenol S] results in increased expression of PPP3R1 mRNA (PMID 28628672)
- [INS protein co-treated with Dexamethasone co-treated with 1-Methyl-3-isobutylxanthine co-treated with Indomethacin co-treated with bisphenol S] results in increased expression of PREB mRNA (PMID 28628672)
- [INS protein co-treated with Dexamethasone co-treated with 1-Methyl-3-isobutylxanthine co-treated with Indomethacin co-treated with bisphenol S] results in increased expression of PRIM2 mRNA (PMID 28628672)
- [INS protein co-treated with Dexamethasone co-treated with 1-Methyl-3-isobutylxanthine co-treated with Indomethacin co-treated with bisphenol S] results in increased expression of PRKG1 mRNA (PMID 28628672)
- [INS protein co-treated with Dexamethasone co-treated with 1-Methyl-3-isobutylxanthine co-treated with Indomethacin co-treated with bisphenol S] results in increased expression of PSMA2 mRNA (PMID 28628672)
- [INS protein co-treated with Dexamethasone co-treated with 1-Methyl-3-isobutylxanthine co-treated with Indomethacin co-treated with bisphenol S] results in increased expression of PTCH1 mRNA (PMID 28628672)
- [INS protein co-treated with Dexamethasone co-treated with 1-Methyl-3-isobutylxanthine co-treated with Indomethacin co-treated with bisphenol S] results in increased expression of PTGIR mRNA (PMID 28628672)
- [INS protein co-treated with Dexamethasone co-treated with 1-Methyl-3-isobutylxanthine co-treated with Indomethacin co-treated with bisphenol S] results in increased expression of PTP4A1 mRNA (PMID 28628672)
- [INS protein co-treated with Dexamethasone co-treated with 1-Methyl-3-isobutylxanthine co-treated with Indomethacin co-treated with bisphenol S] results in increased expression of PTPMT1 mRNA (PMID 28628672)
- [INS protein co-treated with Dexamethasone co-treated with 1-Methyl-3-isobutylxanthine co-treated with Indomethacin co-treated with bisphenol S] results in increased expression of RAB18 mRNA (PMID 28628672)
- [INS protein co-treated with Dexamethasone co-treated with 1-Methyl-3-isobutylxanthine co-treated with Indomethacin co-treated with bisphenol S] results in increased expression of RAB5B mRNA (PMID 28628672)
- [INS protein co-treated with Dexamethasone co-treated with 1-Methyl-3-isobutylxanthine co-treated with Indomethacin co-treated with bisphenol S] results in increased expression of RAD54B mRNA (PMID 28628672)
- [INS protein co-treated with Dexamethasone co-treated with 1-Methyl-3-isobutylxanthine co-treated with Indomethacin co-treated with bisphenol S] results in increased expression of RALA mRNA (PMID 28628672)
- [INS protein co-treated with Dexamethasone co-treated with 1-Methyl-3-isobutylxanthine co-treated with Indomethacin co-treated with bisphenol S] results in increased expression of RALBP1 mRNA (PMID 28628672)
- [INS protein co-treated with Dexamethasone co-treated with 1-Methyl-3-isobutylxanthine co-treated with Indomethacin co-treated with bisphenol S] results in increased expression of RBM4B mRNA (PMID 28628672)
- [INS protein co-treated with Dexamethasone co-treated with 1-Methyl-3-isobutylxanthine co-treated with Indomethacin co-treated with bisphenol S] results in increased expression of RBPMS mRNA (PMID 28628672)
- [INS protein co-treated with Dexamethasone co-treated with 1-Methyl-3-isobutylxanthine co-treated with Indomethacin co-treated with bisphenol S] results in increased expression of RCOR3 mRNA (PMID 28628672)
- [INS protein co-treated with Dexamethasone co-treated with 1-Methyl-3-isobutylxanthine co-treated with Indomethacin co-treated with bisphenol S] results in increased expression of RENBP mRNA (PMID 28628672)
- [INS protein co-treated with Dexamethasone co-treated with 1-Methyl-3-isobutylxanthine co-treated with Indomethacin co-treated with bisphenol S] results in increased expression of RFK mRNA (PMID 28628672)
- [INS protein co-treated with Dexamethasone co-treated with 1-Methyl-3-isobutylxanthine co-treated with Indomethacin co-treated with bisphenol S] results in increased expression of RNF130 mRNA (PMID 28628672)
- [INS protein co-treated with Dexamethasone co-treated with 1-Methyl-3-isobutylxanthine co-treated with Indomethacin co-treated with bisphenol S] results in increased expression of RNLS mRNA (PMID 28628672)
- [INS protein co-treated with Dexamethasone co-treated with 1-Methyl-3-isobutylxanthine co-treated with Indomethacin co-treated with bisphenol S] results in increased expression of ROR1 mRNA (PMID 28628672)
- [INS protein co-treated with Dexamethasone co-treated with 1-Methyl-3-isobutylxanthine co-treated with Indomethacin co-treated with bisphenol S] results in increased expression of RPF2 mRNA (PMID 28628672)
- [INS protein co-treated with Dexamethasone co-treated with 1-Methyl-3-isobutylxanthine co-treated with Indomethacin co-treated with bisphenol S] results in increased expression of RPS6KA4 mRNA (PMID 28628672)
- [INS protein co-treated with Dexamethasone co-treated with 1-Methyl-3-isobutylxanthine co-treated with Indomethacin co-treated with bisphenol S] results in increased expression of RSL24D1 mRNA (PMID 28628672)
- [INS protein co-treated with Dexamethasone co-treated with 1-Methyl-3-isobutylxanthine co-treated with Indomethacin co-treated with bisphenol S] results in increased expression of RWDD3 mRNA (PMID 28628672)
- [INS protein co-treated with Dexamethasone co-treated with 1-Methyl-3-isobutylxanthine co-treated with Indomethacin co-treated with bisphenol S] results in increased expression of SAMD9 mRNA (PMID 28628672)
- [INS protein co-treated with Dexamethasone co-treated with 1-Methyl-3-isobutylxanthine co-treated with Indomethacin co-treated with bisphenol S] results in increased expression of SCGN mRNA (PMID 28628672)
- [INS protein co-treated with Dexamethasone co-treated with 1-Methyl-3-isobutylxanthine co-treated with Indomethacin co-treated with bisphenol S] results in increased expression of SDC4 mRNA (PMID 28628672)
- [INS protein co-treated with Dexamethasone co-treated with 1-Methyl-3-isobutylxanthine co-treated with Indomethacin co-treated with bisphenol S] results in increased expression of SDF2L1 mRNA (PMID 28628672)
- [INS protein co-treated with Dexamethasone co-treated with 1-Methyl-3-isobutylxanthine co-treated with Indomethacin co-treated with bisphenol S] results in increased expression of SEC11C mRNA (PMID 28628672)
- [INS protein co-treated with Dexamethasone co-treated with 1-Methyl-3-isobutylxanthine co-treated with Indomethacin co-treated with bisphenol S] results in increased expression of SEMA4F mRNA (PMID 28628672)
- [INS protein co-treated with Dexamethasone co-treated with 1-Methyl-3-isobutylxanthine co-treated with Indomethacin co-treated with bisphenol S] results in increased expression of SERPINA3 mRNA (PMID 28628672)
- [INS protein co-treated with Dexamethasone co-treated with 1-Methyl-3-isobutylxanthine co-treated with Indomethacin co-treated with bisphenol S] results in increased expression of SKA2 mRNA (PMID 28628672)
- [INS protein co-treated with Dexamethasone co-treated with 1-Methyl-3-isobutylxanthine co-treated with Indomethacin co-treated with bisphenol S] results in increased expression of SLC25A1 mRNA (PMID 28628672)
- [INS protein co-treated with Dexamethasone co-treated with 1-Methyl-3-isobutylxanthine co-treated with Indomethacin co-treated with bisphenol S] results in increased expression of SLC27A3 mRNA (PMID 28628672)
- [INS protein co-treated with Dexamethasone co-treated with 1-Methyl-3-isobutylxanthine co-treated with Indomethacin co-treated with bisphenol S] results in increased expression of SLC29A3 mRNA (PMID 28628672)
- [INS protein co-treated with Dexamethasone co-treated with 1-Methyl-3-isobutylxanthine co-treated with Indomethacin co-treated with bisphenol S] results in increased expression of SLC2A14 mRNA (PMID 28628672)
- [INS protein co-treated with Dexamethasone co-treated with 1-Methyl-3-isobutylxanthine co-treated with Indomethacin co-treated with bisphenol S] results in increased expression of SLC41A3 mRNA (PMID 28628672)
- [INS protein co-treated with Dexamethasone co-treated with 1-Methyl-3-isobutylxanthine co-treated with Indomethacin co-treated with bisphenol S] results in increased expression of SLC66A3 mRNA (PMID 28628672)
- [INS protein co-treated with Dexamethasone co-treated with 1-Methyl-3-isobutylxanthine co-treated with Indomethacin co-treated with bisphenol S] results in increased expression of SMAD1 mRNA (PMID 28628672)
- [INS protein co-treated with Dexamethasone co-treated with 1-Methyl-3-isobutylxanthine co-treated with Indomethacin co-treated with bisphenol S] results in increased expression of SMARCA2 mRNA (PMID 28628672)
- [INS protein co-treated with Dexamethasone co-treated with 1-Methyl-3-isobutylxanthine co-treated with Indomethacin co-treated with bisphenol S] results in increased expression of SMIM7 mRNA (PMID 28628672)
- [INS protein co-treated with Dexamethasone co-treated with 1-Methyl-3-isobutylxanthine co-treated with Indomethacin co-treated with bisphenol S] results in increased expression of SMOC2 mRNA (PMID 28628672)
- [INS protein co-treated with Dexamethasone co-treated with 1-Methyl-3-isobutylxanthine co-treated with Indomethacin co-treated with bisphenol S] results in increased expression of SNAPC5 mRNA (PMID 28628672)
- [INS protein co-treated with Dexamethasone co-treated with 1-Methyl-3-isobutylxanthine co-treated with Indomethacin co-treated with bisphenol S] results in increased expression of SNRNP40 mRNA (PMID 28628672)
- [INS protein co-treated with Dexamethasone co-treated with 1-Methyl-3-isobutylxanthine co-treated with Indomethacin co-treated with bisphenol S] results in increased expression of SNRPE mRNA (PMID 28628672)
- [INS protein co-treated with Dexamethasone co-treated with 1-Methyl-3-isobutylxanthine co-treated with Indomethacin co-treated with bisphenol S] results in increased expression of SNRPG mRNA (PMID 28628672)
- [INS protein co-treated with Dexamethasone co-treated with 1-Methyl-3-isobutylxanthine co-treated with Indomethacin co-treated with bisphenol S] results in increased expression of SNRPGP10 mRNA (PMID 28628672)
- [INS protein co-treated with Dexamethasone co-treated with 1-Methyl-3-isobutylxanthine co-treated with Indomethacin co-treated with bisphenol S] results in increased expression of SNX2 mRNA (PMID 28628672)
- [INS protein co-treated with Dexamethasone co-treated with 1-Methyl-3-isobutylxanthine co-treated with Indomethacin co-treated with bisphenol S] results in increased expression of SOX4 mRNA (PMID 28628672)
- [INS protein co-treated with Dexamethasone co-treated with 1-Methyl-3-isobutylxanthine co-treated with Indomethacin co-treated with bisphenol S] results in increased expression of SPAG4 mRNA (PMID 28628672)
- [INS protein co-treated with Dexamethasone co-treated with 1-Methyl-3-isobutylxanthine co-treated with Indomethacin co-treated with bisphenol S] results in increased expression of SPMIP6 mRNA (PMID 28628672)
- [INS protein co-treated with Dexamethasone co-treated with 1-Methyl-3-isobutylxanthine co-treated with Indomethacin co-treated with bisphenol S] results in increased expression of SPRY1 mRNA (PMID 28628672)
- [INS protein co-treated with Dexamethasone co-treated with 1-Methyl-3-isobutylxanthine co-treated with Indomethacin co-treated with bisphenol S] results in increased expression of SQLE mRNA (PMID 28628672)
- [INS protein co-treated with Dexamethasone co-treated with 1-Methyl-3-isobutylxanthine co-treated with Indomethacin co-treated with bisphenol S] results in increased expression of SQSTM1 mRNA (PMID 28628672)
- [INS protein co-treated with Dexamethasone co-treated with 1-Methyl-3-isobutylxanthine co-treated with Indomethacin co-treated with bisphenol S] results in increased expression of SSBP3 mRNA (PMID 28628672)
- [INS protein co-treated with Dexamethasone co-treated with 1-Methyl-3-isobutylxanthine co-treated with Indomethacin co-treated with bisphenol S] results in increased expression of SSPN mRNA (PMID 28628672)
- [INS protein co-treated with Dexamethasone co-treated with 1-Methyl-3-isobutylxanthine co-treated with Indomethacin co-treated with bisphenol S] results in increased expression of ST20-AS1 mRNA (PMID 28628672)
- [INS protein co-treated with Dexamethasone co-treated with 1-Methyl-3-isobutylxanthine co-treated with Indomethacin co-treated with bisphenol S] results in increased expression of STARD5 mRNA (PMID 28628672)
- [INS protein co-treated with Dexamethasone co-treated with 1-Methyl-3-isobutylxanthine co-treated with Indomethacin co-treated with bisphenol S] results in increased expression of STAU2 mRNA (PMID 28628672)
- [INS protein co-treated with Dexamethasone co-treated with 1-Methyl-3-isobutylxanthine co-treated with Indomethacin co-treated with bisphenol S] results in increased expression of STEEP1 mRNA (PMID 28628672)
- [INS protein co-treated with Dexamethasone co-treated with 1-Methyl-3-isobutylxanthine co-treated with Indomethacin co-treated with bisphenol S] results in increased expression of STX8 mRNA (PMID 28628672)
- [INS protein co-treated with Dexamethasone co-treated with 1-Methyl-3-isobutylxanthine co-treated with Indomethacin co-treated with bisphenol S] results in increased expression of SUB1 mRNA (PMID 28628672)
- [INS protein co-treated with Dexamethasone co-treated with 1-Methyl-3-isobutylxanthine co-treated with Indomethacin co-treated with bisphenol S] results in increased expression of SUMO1P3 mRNA (PMID 28628672)
- [INS protein co-treated with Dexamethasone co-treated with 1-Methyl-3-isobutylxanthine co-treated with Indomethacin co-treated with bisphenol S] results in increased expression of SYCP1 mRNA (PMID 28628672)
- [INS protein co-treated with Dexamethasone co-treated with 1-Methyl-3-isobutylxanthine co-treated with Indomethacin co-treated with bisphenol S] results in increased expression of SYNM mRNA (PMID 28628672)
- [INS protein co-treated with Dexamethasone co-treated with 1-Methyl-3-isobutylxanthine co-treated with Indomethacin co-treated with bisphenol S] results in increased expression of TAF11 mRNA (PMID 28628672)
- [INS protein co-treated with Dexamethasone co-treated with 1-Methyl-3-isobutylxanthine co-treated with Indomethacin co-treated with bisphenol S] results in increased expression of TAF13 mRNA (PMID 28628672)
- [INS protein co-treated with Dexamethasone co-treated with 1-Methyl-3-isobutylxanthine co-treated with Indomethacin co-treated with bisphenol S] results in increased expression of TAOK2 mRNA (PMID 28628672)
- [INS protein co-treated with Dexamethasone co-treated with 1-Methyl-3-isobutylxanthine co-treated with Indomethacin co-treated with bisphenol S] results in increased expression of TBC1D9 mRNA (PMID 28628672)
- [INS protein co-treated with Dexamethasone co-treated with 1-Methyl-3-isobutylxanthine co-treated with Indomethacin co-treated with bisphenol S] results in increased expression of TFCP2 mRNA (PMID 28628672)
- [INS protein co-treated with Dexamethasone co-treated with 1-Methyl-3-isobutylxanthine co-treated with Indomethacin co-treated with bisphenol S] results in increased expression of THAP3 mRNA (PMID 28628672)
- [INS protein co-treated with Dexamethasone co-treated with 1-Methyl-3-isobutylxanthine co-treated with Indomethacin co-treated with bisphenol S] results in increased expression of THOC7 mRNA (PMID 28628672)
- [INS protein co-treated with Dexamethasone co-treated with 1-Methyl-3-isobutylxanthine co-treated with Indomethacin co-treated with bisphenol S] results in increased expression of THRA mRNA (PMID 28628672)
- [INS protein co-treated with Dexamethasone co-treated with 1-Methyl-3-isobutylxanthine co-treated with Indomethacin co-treated with bisphenol S] results in increased expression of TIGD2 mRNA (PMID 28628672)
- [INS protein co-treated with Dexamethasone co-treated with 1-Methyl-3-isobutylxanthine co-treated with Indomethacin co-treated with bisphenol S] results in increased expression of TIMM22 mRNA (PMID 28628672)
- [INS protein co-treated with Dexamethasone co-treated with 1-Methyl-3-isobutylxanthine co-treated with Indomethacin co-treated with bisphenol S] results in increased expression of TLR3 mRNA (PMID 28628672)
- [INS protein co-treated with Dexamethasone co-treated with 1-Methyl-3-isobutylxanthine co-treated with Indomethacin co-treated with bisphenol S] results in increased expression of TMED10 mRNA (PMID 28628672)
- [INS protein co-treated with Dexamethasone co-treated with 1-Methyl-3-isobutylxanthine co-treated with Indomethacin co-treated with bisphenol S] results in increased expression of TMEM179B mRNA (PMID 28628672)
- [INS protein co-treated with Dexamethasone co-treated with 1-Methyl-3-isobutylxanthine co-treated with Indomethacin co-treated with bisphenol S] results in increased expression of TMEM242 mRNA (PMID 28628672)
- [INS protein co-treated with Dexamethasone co-treated with 1-Methyl-3-isobutylxanthine co-treated with Indomethacin co-treated with bisphenol S] results in increased expression of TMEM258 mRNA (PMID 28628672)
- [INS protein co-treated with Dexamethasone co-treated with 1-Methyl-3-isobutylxanthine co-treated with Indomethacin co-treated with bisphenol S] results in increased expression of TMEM30B mRNA (PMID 28628672)
- [INS protein co-treated with Dexamethasone co-treated with 1-Methyl-3-isobutylxanthine co-treated with Indomethacin co-treated with bisphenol S] results in increased expression of TMEM41B mRNA (PMID 28628672)
- [INS protein co-treated with Dexamethasone co-treated with 1-Methyl-3-isobutylxanthine co-treated with Indomethacin co-treated with bisphenol S] results in increased expression of TMEM97 mRNA (PMID 28628672)
- [INS protein co-treated with Dexamethasone co-treated with 1-Methyl-3-isobutylxanthine co-treated with Indomethacin co-treated with bisphenol S] results in increased expression of TNFSF12 mRNA (PMID 28628672)
- [INS protein co-treated with Dexamethasone co-treated with 1-Methyl-3-isobutylxanthine co-treated with Indomethacin co-treated with bisphenol S] results in increased expression of TP53BP2 mRNA (PMID 28628672)
- [INS protein co-treated with Dexamethasone co-treated with 1-Methyl-3-isobutylxanthine co-treated with Indomethacin co-treated with bisphenol S] results in increased expression of TPP1 mRNA (PMID 28628672)
- [INS protein co-treated with Dexamethasone co-treated with 1-Methyl-3-isobutylxanthine co-treated with Indomethacin co-treated with bisphenol S] results in increased expression of TRAPPC2 mRNA (PMID 28628672)
- [INS protein co-treated with Dexamethasone co-treated with 1-Methyl-3-isobutylxanthine co-treated with Indomethacin co-treated with bisphenol S] results in increased expression of TRAPPC6A mRNA (PMID 28628672)
- [INS protein co-treated with Dexamethasone co-treated with 1-Methyl-3-isobutylxanthine co-treated with Indomethacin co-treated with bisphenol S] results in increased expression of TRIM4 mRNA (PMID 28628672)
- [INS protein co-treated with Dexamethasone co-treated with 1-Methyl-3-isobutylxanthine co-treated with Indomethacin co-treated with bisphenol S] results in increased expression of TRPV4 mRNA (PMID 28628672)
- [INS protein co-treated with Dexamethasone co-treated with 1-Methyl-3-isobutylxanthine co-treated with Indomethacin co-treated with bisphenol S] results in increased expression of TSTD2 mRNA (PMID 28628672)
- [INS protein co-treated with Dexamethasone co-treated with 1-Methyl-3-isobutylxanthine co-treated with Indomethacin co-treated with bisphenol S] results in increased expression of TTI1 mRNA (PMID 28628672)
- [INS protein co-treated with Dexamethasone co-treated with 1-Methyl-3-isobutylxanthine co-treated with Indomethacin co-treated with bisphenol S] results in increased expression of TYW2 mRNA (PMID 28628672)
- [INS protein co-treated with Dexamethasone co-treated with 1-Methyl-3-isobutylxanthine co-treated with Indomethacin co-treated with bisphenol S] results in increased expression of U2AF1L4 mRNA (PMID 28628672)
- [INS protein co-treated with Dexamethasone co-treated with 1-Methyl-3-isobutylxanthine co-treated with Indomethacin co-treated with bisphenol S] results in increased expression of UBE2H mRNA (PMID 28628672)
- [INS protein co-treated with Dexamethasone co-treated with 1-Methyl-3-isobutylxanthine co-treated with Indomethacin co-treated with bisphenol S] results in increased expression of UBE2T mRNA (PMID 28628672)
- [INS protein co-treated with Dexamethasone co-treated with 1-Methyl-3-isobutylxanthine co-treated with Indomethacin co-treated with bisphenol S] results in increased expression of UBE2V1 mRNA (PMID 28628672)
- [INS protein co-treated with Dexamethasone co-treated with 1-Methyl-3-isobutylxanthine co-treated with Indomethacin co-treated with bisphenol S] results in increased expression of UBE2W mRNA (PMID 28628672)
- [INS protein co-treated with Dexamethasone co-treated with 1-Methyl-3-isobutylxanthine co-treated with Indomethacin co-treated with bisphenol S] results in increased expression of UGCG mRNA (PMID 28628672)
- [INS protein co-treated with Dexamethasone co-treated with 1-Methyl-3-isobutylxanthine co-treated with Indomethacin co-treated with bisphenol S] results in increased expression of UNC50 mRNA (PMID 28628672)
- [INS protein co-treated with Dexamethasone co-treated with 1-Methyl-3-isobutylxanthine co-treated with Indomethacin co-treated with bisphenol S] results in increased expression of USP53 mRNA (PMID 28628672)
- [INS protein co-treated with Dexamethasone co-treated with 1-Methyl-3-isobutylxanthine co-treated with Indomethacin co-treated with bisphenol S] results in increased expression of USP7 mRNA (PMID 28628672)
- [INS protein co-treated with Dexamethasone co-treated with 1-Methyl-3-isobutylxanthine co-treated with Indomethacin co-treated with bisphenol S] results in increased expression of UTP11 mRNA (PMID 28628672)
- [INS protein co-treated with Dexamethasone co-treated with 1-Methyl-3-isobutylxanthine co-treated with Indomethacin co-treated with bisphenol S] results in increased expression of VCAM1 mRNA (PMID 28628672)
- [INS protein co-treated with Dexamethasone co-treated with 1-Methyl-3-isobutylxanthine co-treated with Indomethacin co-treated with bisphenol S] results in increased expression of VGLL4 mRNA (PMID 28628672)
